CACNA1H: innate immunity interactions
Curated in InnateDB. Organism: Homo sapiens.

- CACNA1H interacts with KCND2 (physical association). anti bait coimmunoprecipitation, epithelial cell, embryonic kidney cell line, PMID 20154682
- Complex of 3 interactors (physical association). pull down, epithelial cell, embryonic kidney cell line, PMID 20154682